Pathway figure: Molecular pathogenic signaling pathways in ACM
Paper: Established and Emerging Mechanisms in the Pathogenesis of Arrhythmogenic Cardiomyopathy: A Multifaceted Disease. Shanshan Gao, et al. Int J Mol Sci. 2020 Sep;21(17):6320. PMC7503882, F2
Text mining of the figure suggests these Homo sapiens genes: NF2, GSK3B, SMAD2, SMAD3, MST1, CTNNB1, SMAD4, LATS1, LATS2, LRP6, LRP5

Caption: Molecular pathogenic signaling pathways in ACM. Mutations in genes encoding desmosomal components cause Hippo pathway activation, Wnt inhibition and enhanced adipogenesis in ACM. Moreover, the canonical TGFβ pathway contributes to increased fibrosis in ACM through activation of SMADs and JNK, respectively. Furthermore, mutations in desmosome genes destabilize the intercalated disks causing dysfunction of ion channels with consequent electrical instability, a prominent phenotype in the early stages of ACM. ACM: arrhythmogenic cardiomyopathy; Cx43: connexin 43; Wnt: wingless-Int; LRP)5/6: lipoprotein receptor-related protein; GSK-3β: glycogen synthase kinase-3β; TCF/LEF: T-cell factor/lymphoid enhancing factor; NF2: neurofibromin 2; MST1/2: mammalian Sterile 20-related 1 and 2; LATS1/2: arge tumor suppressor 1 and 2; YAP: Yes associated protein; TAZ: transcriptional co-activator with PDZ-binding motif; TAED: TEA domain; TGF-β: transforming growth factor-beta; Smad: small mother against decapentaplegic.
